Formaldehyde assimilation via RuMP pathway in Staphylococcus aureus (strain COL)

Class: One-carbon metabolism

Sub-pathway: D-fructose 6-phosphate from D-ribulose 5-phosphate and formaldehyde
Step 1 of 2: 3-hexulose-6-phosphate synthase, gene SACOL0617, UniProt Q5HIA5, EC 4.1.2.43
  D-ribulose 5-phosphate + formaldehyde = D-arabino-hex-3-ulose 6-phosphate [RHEA:25201]
  Function: Catalyzes the condensation of ribulose 5-phosphate with formaldehyde to form 3-hexulose 6-phosphate.
